Inhibition of  LDH activity
Key event 2349, AOP-Wiki

Level of organisation: Molecular
Downstream events: Decreased, Glycolysis

Part of:
- DBDPE-induced DNA strand breaks and LDH activity inhibition leading to population growth rate decline via energy metabolism disrupt and apoptosis (AOP 592, as molecular initiating event)